Ub-specific processing proteases

Organism: Homo sapiens
Source: Reactome R-HSA-5689880

Ub-specific processing proteases (USPs) are the largest of the DUB families with more than 50 members in humans. The USP catalytic domain varies considerably in size and consists of six conserved motifs with N- or C-terminal extensions and insertions occurring between the conserved motifs (Ye et al. 2009). Two highly conserved regions comprise the catalytic triad, the Cys-box (Cys) and His-box (His and Asp/Asn) (Nijman et al. 2005, Ye et al. 2009, Reyes-Turcu & Wilkinson 2009). They recognize their substrates by interactions of the variable regions with the substrate protein directly, or via scaffolds or adapters in multiprotein complexes.
References, PMID: 19243136, 16325574, 19734957

Part of: Deubiquitination

Steps, following the curated links (steps without a link are placed after those that make their inputs):

Step 1. USP9X (FAM) binds to ubiquitinated SMAD4
Inputs: Ub-SMAD4 + USP9X
Outputs: Ub-SMAD4:USP9X
Compartment: cytosol
In the cytosol, a ubiquitin hydrolase USP9X (FAM) binds to ubiquitinated SMAD4 (Dupont et al. 2009).
Where:
  Ub-SMAD4: with ubiquitinylated lysine
  Ub-SMAD4:USP9X = complex of Ub-SMAD4, USP9X
References, PMID: 19135894
Follows, from another pathway: Ubiquitinated SMAD4 translocates from the nucleus to the cytosol (in Downregulation of SMAD2/3:SMAD4 transcriptional activity)
Followed by: step 2

Step 2. USP9X (FAM) deubiquitinates SMAD4
Inputs: Ub-SMAD4:USP9X + H2O
Outputs: USP9X + SMAD4 + ubiquitin
Compartment: cytosol
Catalyst: Ub-SMAD4:USP9X, cysteine-type deubiquitinase activity (active unit: USP9X) (EC 3.4.19.12)
USP9X (FAM) deubiquitinates SMAD4, thereby opposing the negative regulatory activity of TRIM33 (Ectodermin) (Dupont et al. 2009).
Where:
  ubiquitin = any of RPS27A(1-76), UBA52(1-76), UBB(1-76), UBB(77-152), UBB(153-228), UBC(1-76), UBC(77-152), UBC(153-228), UBC(229-304), UBC(305-380), UBC(381-456), UBC(457-532), UBC(533-608), UBC(609-684)
References, PMID: 19135894

Step 3. USP2 deubiquitinates MDM2,MDM4
Inputs: USP2:PolyUb-MDM2:PolyUb-MDM4 + H2O
Outputs: PolyUb + USP2 + p-S166,S188-MDM2:p-S346,S367,S403-MDM4
Compartment: nucleoplasm
Catalyst: USP2:PolyUb-MDM2:PolyUb-MDM4, cysteine-type deubiquitinase activity (active unit: USP2) (EC 3.4.19.12)
The ubiquitin protease USP2 deubiquitinates MDM2 and MDM4 but not TP53 (Stevenson et al. 2007, Allende-Vega et al. 2010).
Where:
  USP2:PolyUb-MDM2:PolyUb-MDM4 = complex of PolyUb,p-S166,S188-MDM2:PolyUb,p-S342,S367,S403-MDM4, USP2
  PolyUb,p-S166,S188-MDM2:PolyUb,p-S342,S367,S403-MDM4 = complex of Ub,p-MDM2, PolyUb,p-S342,S367,S403-MDM4
  Ub,p-MDM2: with O-phospho-L-serine at 166, O-phospho-L-serine at 188, ubiquitinylated lysine
  PolyUb,p-S342,S367,S403-MDM4: with O-phospho-L-serine at 342, O-phospho-L-serine at 367, O-phospho-L-serine at 403, ubiquitinylated lysine
  PolyUb = any of K6polyUb, K11polyUb, K48-polyubiquitin, K63polyUb, K27polyUb, K29polyUb, K33polyUb
  p-S166,S188-MDM2:p-S346,S367,S403-MDM4 = complex of p-S346,S367,S403-MDM4, p-MDM2
  p-S346,S367,S403-MDM4: with O-phospho-L-serine at 342, O-phospho-L-serine at 367, O-phospho-L-serine at 403
  p-MDM2: with O-phospho-L-serine at 166, O-phospho-L-serine at 188
References, PMID: 19838211, 17290220
Follows, from another pathway: USP2 binds the heterodimer of MDM2 and MDM4 (in Regulation of TP53 Degradation)

Step 4. USP15 deubiquitinates SMAD1,SMAD2,SMAD3, SMAD7:SMURF,KEAP1
Inputs: USP15:Ub-SMAD1,Ub-SMAD2,Ub-SMAD3,,Ub-KEAP1,SMAD7:SMURF2:Ub-TGFBR1 + H2O
Outputs: USP15:SMAD1,SMAD2,SMAD3,KEAP1,SMAD7:SMURF2:TGFBR1 + 3 ubiquitin
Compartment: cytosol
Catalyst: USP15:Ub-SMAD1,Ub-SMAD2,Ub-SMAD3,,Ub-KEAP1,SMAD7:SMURF2:Ub-TGFBR1, cysteine-type deubiquitinase activity (active unit: USP15) (EC 3.4.19.12)
USP15 is a ubiquitin-specific protease (Baker et al. 1999) reported to act on several substrates. It promotes deubiquitination of monoubiquitinated R-SMADs, indirectly promoting the activation of TGF-beta target genes (Inui et al. 2011). USP15 binds the SMAD7:SMURF2 complex, deubiquitinating and stabilizing the type I TGFBeta receptor (TGFBR1), leading to enhanced TGF-Beta signalling (Eichorn et al. 2012). USP15 deubiquitinates KEAP1, which suppresses the Nrf2 pathway (Villeneuve et al. 2013).
Where:
  USP15:Ub-SMAD1,Ub-SMAD2,Ub-SMAD3,,Ub-KEAP1,SMAD7:SMURF2:Ub-TGFBR1 = complex of USP15, Ub-SMAD1,Ub-SMAD2,Ub-SMAD3,,Ub-KEAP1,SMAD7:SMURF2:Ub-TGFBR1
  Ub-SMAD1,Ub-SMAD2,Ub-SMAD3,,Ub-KEAP1,SMAD7:SMURF2:Ub-TGFBR1 = any of Ub-SMAD1, Ub-SMAD2, Ub-SMAD3, Ub-KEAP1, SMAD7:SMURF2:Ub-TGFBR1
  Ub-SMAD1: with ubiquitinylated lysine
  Ub-SMAD2: with ubiquitinylated lysine
  Ub-SMAD3: with ubiquitinylated lysine
  Ub-KEAP1: with ubiquitinylated lysine
  SMAD7:SMURF2:Ub-TGFBR1 = complex of SMURF2, Ub-TGFBR1, SMAD7
  Ub-TGFBR1: with ubiquitinylated lysine
  USP15:SMAD1,SMAD2,SMAD3,KEAP1,SMAD7:SMURF2:TGFBR1 = complex of SMAD1,SMAD2,SMAD3,KEAP1,SMAD7:SMURF2:TGFBR1, USP15
  SMAD1,SMAD2,SMAD3,KEAP1,SMAD7:SMURF2:TGFBR1 = any of SMAD1, SMAD2, SMAD3, KEAP1, SMAD7:SMURF2:TGFBR1
  SMAD7:SMURF2:TGFBR1 = complex of SMAD7:SMURF2, TGFBR1
  SMAD7:SMURF2 = complex of SMURF2, SMAD7
References, PMID: 10444327, 22344298, 21947082, 23727018

Step 5. USP19 binds HIF1A,BIRC2,BIRC3
Inputs: USP19 + HIF1A,BIRC2,BIRC3
Outputs: USP19:HIF1A,BIRC2,BIRC3
Compartment: cytosol
USP19 promotes the stability of BIRC2 (c-IAP1) and BIRC3 (c-IAP2) by preventing them from self-ubiquitinating (Mei et al. 2011). Similarly, USP19 promotes the stability of the hypoxia-inducible factor 1-alpha (HIF-1a), with a mechanism that is independent of its catalytic activity (Altun et al. 2012).
Where:
  HIF1A,BIRC2,BIRC3 = any of HIF1A, BIRC2, BIRC3
  USP19:HIF1A,BIRC2,BIRC3 = complex of USP19, HIF1A,BIRC2,BIRC3
References, PMID: 22128162, 21849505

Step 6. USP34 deubiquitinates AXIN1,AXIN2
Inputs: Ub-RibC-AXIN:TNKS:RNF146 + H2O
Outputs: RibC-AXIN:TNKS:RNF146 + ubiquitin
Compartment: cytosol
Catalyst: USP34, cysteine-type deubiquitinase activity (EC 3.4.19.12)
UBP34 (also known as USP34) is a ubiquitin protease that co-precipitates in AXIN-containing complexes. In vitro studies show that the core domain of UBP34 is able to deubiquitinate AXIN purified from HEK293 transfected cells, and knockdown of UBP34 reduces AXIN1 protein levels in vivo. Treatment of UBP34-knockdown cells with the tankyrase inhibitor XAV939 reverses the degradation of AXIN, suggesting that the activity of UBP34 counteracts the tankyrase-dependent ubiquitination and degradation of AXIN. UBP34 plays a not-fully characterized role in the nuclear accumulation of AXIN, where AXIN is thought to positively regulate beta-catenin mediated transcription (Lui et al, 2011).
Where:
  Ub-RibC-AXIN:TNKS:RNF146 = complex of TNKS1/2, RNF146, Ub-RibC-AXIN
  TNKS1/2 = any of TNKS2, TNKS
  Ub-RibC-AXIN = any of Ub-RibC-AXIN1, Ub-RibC-AXIN2
  Ub-RibC-AXIN1: with adenosine diphosphoribosyl (ADP-ribosyl) modified residue, ubiquitinylated lysine
  Ub-RibC-AXIN2: with adenosine diphosphoribosyl (ADP-ribosyl) modified residue, ubiquitinylated lysine
  RibC-AXIN:TNKS:RNF146 = complex of RibC-AXIN:TNKS, RNF146
  RibC-AXIN:TNKS = complex of RibC-AXIN, TNKS1/2
  RibC-AXIN = any of RibC-AXIN1, RibC-AXIN2
  RibC-AXIN1: with adenosine diphosphoribosyl (ADP-ribosyl) modified residue
  RibC-AXIN2: with adenosine diphosphoribosyl (ADP-ribosyl) modified residue
References, PMID: 21383061
Follows, from another pathway: RNF146 ubiquitinates ADP-ribosylated AXIN (in Degradation of AXIN)

Step 7. USP4 deubiquitinate TRAF2,TRAF6
Inputs: USP4:PolyUb-TRAF2, PolyUb-TRAF6 + H2O
Outputs: TRAF2, TRAF6 + PolyUb
Compartment: cytosol
Catalyst: USP4, cysteine-type deubiquitinase activity (EC 3.4.19.12)
USP4 specifically interacts with tumor necrosis factor (TNF) receptor-associated factor 2 (TRAF2) and TRAF6 but not TRAF3. It deubiquitinates both TRAF2 and TRAF6 in vivo and in vitro, negatively regulating TNFalpha and IL-1beta-induced NF-kappaB activation and cancer cell migration (Xiao et al. 2012). USP25, a negative regulator of the virus-triggered type I IFN signaling pathway, cleaves lysine 48- and lysine 63-linked polyubiquitin chains in vitro and in vivo from DDX58 (Retinoic acid-inducible gene I (RIG-I)), TRAF2, and TRAF6 to inhibit RIG-I-like receptor-mediated IFN signaling (Zhong et al. 2013).
Where:
  USP4:PolyUb-TRAF2, PolyUb-TRAF6 = complex of PolyUb-TRAF2,PolyUb-TRAF6, USP4
  PolyUb-TRAF2,PolyUb-TRAF6 = any of PolyUb-TRAF2, PolyUb-TRAF6
  PolyUb-TRAF2: with ubiquitinylated lysine
  PolyUb-TRAF6: with ubiquitinylated lysine
  TRAF2, TRAF6 = any of TRAF2, TRAF6
References, PMID: 22029577

Step 8. USP20, USP33 deubiquitinate ADRB2
Inputs: USP20,USP33:PolyUb-ADRB2 [endosome membrane] + H2O [cytosol]
Outputs: PolyUb [cytosol] + USP20,USP33:ADRB2 [endosome membrane]
Catalyst: USP20,USP33:PolyUb-ADRB2 [endosome membrane], cysteine-type deubiquitinase activity (active unit: USP20,USP33) (EC 3.4.19.12)
USP20 and USP33 act as a regulators of G-protein coupled receptor (GPCR) signaling by mediating the deubiquitination of the beta-2 adrenergic receptor (ADRB2), prolonging agonist stimulation and inhibiting lysosomal trafficking (Berthouze et al. 2009).
Where:
  USP20,USP33:PolyUb-ADRB2 = complex of USP20,USP33, PolyUb-ADRB2
  USP20,USP33 = any of USP20, USP33
  PolyUb-ADRB2: with ubiquitinylated lysine
  USP20,USP33:ADRB2 = complex of USP20,USP33, ADRB2
References, PMID: 19424180

Step 9. USP30 deubiquitinates Ub-MOM proteins
Inputs: USP30:PolyUb-MOM proteins [mitochondrial outer membrane] + H2O [cytosol]
Outputs: USP30:MOM proteins [mitochondrial outer membrane] + PolyUb [mitochondrial outer membrane]
Catalyst: USP30:PolyUb-MOM proteins [mitochondrial outer membrane], cysteine-type deubiquitinase activity (active unit: USP30) (EC 3.4.19.12)
USP30 is a deubiquitinating enzyme that associates with the mitochondrial outer membrane. RNAi depletion of USP30 induces elongated, interconnected mitochondria, suggesting that USP30 contributes to mitochondrial morphology (Nakamura & Hirose 2008).
Overexpression of USP30 removes ubiquitin attached to damaged mitochondria by PARK2 (Parkin), preventing PARK2-induced mitophagy, whereas reducing USP30 enhances mitochondrial degradation in neurons. Multiple mitochondrial substrates were found to be oppositely regulated by PARK2 and USP30. Knockdown of USP30 rescues defective mitophagy caused by pathogenic mutations in parkin and improves mitochondrial integrity in parkin- or Pink1-deficient flies. Knockdown of Usp30 in dopaminergic neurons protects flies against paraquat toxicity in vivo, ameliorating defects in dopamine levels, motor function, and organismal survival (Bingol et al. 2014).
Where:
  USP30:PolyUb-MOM proteins = complex of PolyUb-MOM proteins, USP30
  PolyUb-MOM proteins = any of PolyUb-RHOT1, PolyUb-TOMM20, PolyUb-FKBP8, PolyUb-IDE, PolyUb-MAT2B, PolyUb-MUL1, PolyUb-PTRH2, PolyUb-TOMM70A, PolyUb-VDAC1, PolyUb-VDAC2, PolyUb-VDAC3
  PolyUb-RHOT1: with ubiquitinylated lysine
  PolyUb-TOMM20: with ubiquitinylated lysine
  PolyUb-FKBP8: with ubiquitinylated lysine
  PolyUb-IDE: with ubiquitinylated lysine
  PolyUb-MAT2B: with ubiquitinylated lysine
  PolyUb-MUL1: with ubiquitinylated lysine
  PolyUb-PTRH2: with ubiquitinylated lysine
  PolyUb-TOMM70A: with ubiquitinylated lysine
  PolyUb-VDAC1: with ubiquitinylated lysine
  PolyUb-VDAC2: with ubiquitinylated lysine
  PolyUb-VDAC3: with ubiquitinylated lysine
  USP30:MOM proteins = complex of USP30, MOM proteins
  MOM proteins = any of RHOT1, TOMM20, FKBP8, PTRH2, MUL1, MAT2B, TOMM70, IDE, VDAC1, VDAC2, VDAC3
References, PMID: 24896179, 18287522

Step 10. USP7 deubiquitinates TP53,MDM2,MDM4,FOXO4, PTEN
Inputs: USP7:PolyUb-TP53,PolyUb-MDM2,PolyUb-MDM4,PolyUb-FOXO4,PolyUb-PTEN + H2O
Outputs: PolyUb + USP7:TP53,MDM2,MDM4,FOXO4,PTEN
Compartment: nucleoplasm
Catalyst: USP7:PolyUb-TP53,PolyUb-MDM2,PolyUb-MDM4,PolyUb-FOXO4,PolyUb-PTEN, cysteine-type deubiquitinase activity (active unit: USP7) (EC 3.4.19.12)
USP7 (HAUSP) is able to deubiquitinate many substrates. It is a key regulator of the tumor suppressor TP53 (p53) (Vousden & Lu 2002). It can act on TP53 directly, or indirectly by acting on the E3 ligase MDM2, which can ubiquitinate TP53 (Chene 2003, Li et al. 2002, 2004, Kon et al. 2010). USP7 also regulates MDM4 (Mdmx), a structural homolog of MDM2 (Meulmeester et al. 2005, Chen 2012). USP7 interacts with and deubiquitinates FOXO4 in response to oxidative stress (van der Horst et al. 2006) and reduces monoubiquitinylation of PTEN, presumably on the previously identified lysine residues 13 and 289 (Trotman et al. 2007), reducing nuclear PTEN levels (Song et al. 2008).
Where:
  USP7:PolyUb-TP53,PolyUb-MDM2,PolyUb-MDM4,PolyUb-FOXO4,PolyUb-PTEN = complex of PolyUb-TP53,PolyUb-MDM2,PolyUb-MDM4,PolyUb-FOXO4,PolyUb-PTEN, USP7
  PolyUb-TP53,PolyUb-MDM2,PolyUb-MDM4,PolyUb-FOXO4,PolyUb-PTEN = any of PolyUb-TP53, PolyUb-FOXO4, PolyUb-PTEN, PolyUb-MDM2, PolyUb-MDM4
  PolyUb-TP53: with ubiquitinylated lysine
  PolyUb-FOXO4: with ubiquitinylated lysine
  PolyUb-PTEN: with ubiquitinylated lysine
  PolyUb-MDM2: with ubiquitinylated lysine
  PolyUb-MDM4: with ubiquitinylated lysine
  USP7:TP53,MDM2,MDM4,FOXO4,PTEN = complex of TP53,MDM2,MDM4,FOXO4,PTEN, USP7
  TP53,MDM2,MDM4,FOXO4,PTEN = any of TP53, FOXO4, PTEN, MDM2, MDM4
References, PMID: 12563309, 19946331, 11923872, 15053880, 15916963, 18716620, 23150760, 12154352, 17218261, 16964248

Step 11. USP18 deubiquitinates TAK1:TAB1
Inputs: USP18:PolyUb-MAP3K7:TAB1 + H2O
Outputs: PolyUb + TAK1:TAB1 + USP18:MAP3K7:TAB1
Compartment: cytosol
Catalyst: USP18:PolyUb-MAP3K7:TAB1, cysteine-type deubiquitinase activity (active unit: USP18) (EC 3.4.19.12)
Ubiquitination plays a key role in the regulation of signaling via TAK1 (Chen 2012). USP18 catalyzes the deubiquitination of the TAK1:TAB1 complex, reversing TAK1 activating ubiquitination, which restricts activation of NF-kappaB, NFAT and JNK and in decreases the expression of IL2 in T cells after TCR activation (Liu et al. 2013).
Where:
  USP18:PolyUb-MAP3K7:TAB1 = complex of USP18, PolyUb-MAP3K7:TAB1
  PolyUb-MAP3K7:TAB1 = complex of PolyUb-MAP3K7, TAB1
  PolyUb-MAP3K7: with ubiquitinylated lysine
  TAK1:TAB1 = complex of TAB1, MAP3K7
  USP18:MAP3K7:TAB1 = complex of USP18, TAK1:TAB1
References, PMID: 23825189, 22435549

Step 12. USP25 deubiquitinates DDX58
Inputs: USP25:PolyUb-DDX58 + H2O
Outputs: PolyUb + USP25:DDX58
Compartment: cytosol
Catalyst: USP25:PolyUb-DDX58, cysteine-type deubiquitinase activity (active unit: USP4,USP25) (EC 3.4.19.12)
USP25, a negative regulator of the virus-triggered type I IFN signaling pathway, cleaves lysine 48- and lysine 63-linked polyubiquitin chains in vitro and in vivo from DDX58 (Retinoic acid-inducible gene I (RIG-I)), Tumor necrosis factor (TNF) receptor-associated factor 2 (TRAF2) and TRAF6 to inhibit RIG-I-like receptor-mediated IFN signaling (Zhong et al. 2013).
Where:
  USP25:PolyUb-DDX58 = complex of USP25, PolyUb-DDX58 (RIGI)
  PolyUb-DDX58 (RIGI): with ubiquitinylated lysine
  USP25:DDX58 = complex of USP25, DDX58 (RIGI)
References, PMID: 24260525

Step 13. USP12, USP26 deubiquitinate AR
Inputs: USP12:WDR48:WDR20,USP26:PolyUb-AR + H2O
Outputs: PolyUb + USP12:WDR48:WDR20,USP26:AR
Compartment: nucleoplasm
Catalyst: USP12:WDR48:WDR20,USP26:PolyUb-AR, cysteine-type deubiquitinase activity (active unit: USP12:WDR48:WDR20,USP26) (EC 3.4.19.12)
USP12 (as part of a complex with WDR48 and WDR20) and USP26 can bind the androgen receptor and promote its deubiquitination (Faus et al. 2005, Burska et al. 2013, Dirac & Bernards 2010). USP26 is specifically expressed in testis tissue and is a potential infertility gene (Stouffs et al. 2005).
Where:
  USP12:WDR48:WDR20,USP26:PolyUb-AR = complex of PolyUb-AR, USP12:WDR48:WDR20,USP26
  PolyUb-AR: with ubiquitinylated lysine
  USP12:WDR48:WDR20,USP26 = any of USP26, USP12:WDR48:WDR20
  USP12:WDR48:WDR20 = complex of WDR20, USP12, WDR48
  USP12:WDR48:WDR20,USP26:AR = complex of AR, USP12:WDR48:WDR20,USP26
References, PMID: 20501646, 24056413, 15562280

Step 14. USP13 deubiquitinates BECN1,USP10
Inputs: USP13:K63polyUb-BECN1,K63polyUb-USP10 + H2O
Outputs: USP13:BECN1,USP10 + K63polyUb
Compartment: cytosol
Catalyst: USP13:K63polyUb-BECN1,K63polyUb-USP10, cysteine-type deubiquitinase activity (active unit: USP13) (EC 3.4.19.12)
USP13 preferentially cleaves Lys-63-linked polyubiquitin chains (Zhang et al. 2011). It mediates deubiquitination of BECN1, a key regulator of autophagy, which stabilizes PIK3C3/VPS34-containing complexes. USP13 can deubiquitinate USP10, an essential regulator of TP53 stability (Liu et al. 2011).
Where:
  USP13:K63polyUb-BECN1,K63polyUb-USP10 = complex of USP13, K63polyUb-BECN1,K63polyUb-USP10
  K63polyUb-BECN1,K63polyUb-USP10 = any of K63polyUb-BECN1, K63polyUb-USP10
  K63polyUb-BECN1: with ubiquitinylated lysine
  K63polyUb-USP10: with ubiquitinylated lysine
  USP13:BECN1,USP10 = complex of USP13, BECN1,USP10
  BECN1,USP10 = any of BECN1, USP10
References, PMID: 21962518, 22216260

Step 15. USP5 cleaves polyubiquitin
Inputs: H2O + USP5:PolyUb
Outputs: USP5:Ub + ubiquitin
Compartment: cytosol
Catalyst: USP5:PolyUb, cysteine-type deubiquitinase activity (active unit: USP5) (EC 3.4.19.12)
USP5 (Isopeptidease T) cleaves linear and branched polyubiquitin (polyUb) with a preference for branched polymers (Wilkonson et al. 1995). It is Involved in the disassembly of unattached lysine-48-linked (K48) polyUb. It also binds linear and K63-linked polyUb with a lower affinity (Dayal et al. 2009).
Where:
  USP5:PolyUb = complex of USP5, PolyUb
  USP5:Ub = complex of USP5, ubiquitin
References, PMID: 19098288, 7578059

Step 16. CYLD mediated deubiquitination of DDX58 (RIG-I)
Inputs: Ub-RIG-I (RIGI)
Outputs: DDX58 (RIGI) + ubiquitin
Compartment: cytosol
Catalyst: CYLD, K63-linked deubiquitinase activity
CYLD is an ovarian tumor (OTU) domain-containing deubiquitinating enzyme (DUB) and has been identified as a negative regulator of DDX58 (RIG-I) mediated antiviral signaling. CYLD associates with the CARD domain of DDX58 and removes K63-linked ubiquitin from the DDX58 CARDs that are conjugated by the E3 ubiquitin ligase, TRIM25 and RNF135.
Where:
  Ub-RIG-I (RIGI): with ubiquitinylated lysine at 154, ubiquitinylated lysine at 164, ubiquitinylated lysine at 172
References, PMID: 18636086, 18467330

Step 17. CYLD deubiquitinates K63polyUb-TRAF2,K63polyUb-TRAF6,K63polyUb-RIPK1,K63polyUb-IKBKG
Inputs: CYLD:K63polyUb-TRAF2,K63polyUb-TRAF6,K63polyUb-RIPK1,K63polyUb-IKBKG + H2O
Outputs: TRAF2,TRAF6,IKBKG,RIPK1 + K63polyUb
Compartment: cytosol
Catalyst: CYLD:K63polyUb-TRAF2,K63polyUb-TRAF6,K63polyUb-RIPK1,K63polyUb-IKBKG, cysteine-type deubiquitinase activity (active unit: CYLD) (EC 3.4.19.12)
CYLD removes Lys63-linked ubiquitin chains, acting as a negative regulator of NF-kappa-B signaling (Trompouki et al. 2003). It deubiquitinates several NF-kappa-B regulators including TRAF2, TRAF6 (Kovalenko et al. 2003, Trompouki et al. 2003), IKBKG (NEMO) (Brummelkamp et al. 2003), and RIPK1 (Wright et al. 2007).
Where:
  CYLD:K63polyUb-TRAF2,K63polyUb-TRAF6,K63polyUb-RIPK1,K63polyUb-IKBKG = complex of K63polyUb-TRAF2,K63polyUb-TRAF6,K63polyUb-RIPK1,K63polyUb-IKBKG, CYLD
  K63polyUb-TRAF2,K63polyUb-TRAF6,K63polyUb-RIPK1,K63polyUb-IKBKG = any of K63polyUb-IKBKG, K63polyUb-RIPK1, K63polyUb-TRAF6, K63polyUb-TRAF2
  K63polyUb-IKBKG: with ubiquitinylated lysine at 321, ubiquitinylated lysine at 325, ubiquitinylated lysine at 326, ubiquitinylated lysine
  K63polyUb-RIPK1: with ubiquitinylated lysine at 377
  K63polyUb-TRAF6: with ubiquitinylated lysine at 124
  K63polyUb-TRAF2: with ubiquitinylated lysine
  TRAF2,TRAF6,IKBKG,RIPK1 = any of RIPK1, TRAF2, TRAF6, IKBKG
References, PMID: 12917691, 17981138, 18636086, 12917690, 12917689

Step 18. USP19 deubiquitinates RNF123
Inputs: USP19:K63polyUb-RNF123 + H2O
Outputs: USP19:RNF123 + K63polyUb
Compartment: cytosol
Catalyst: USP19:K63polyUb-RNF123, cysteine-type deubiquitinase activity (active unit: USP19) (EC 3.4.19.12)
USP19 is a deubiquitinating enzyme with a preference towards Lys-63-linked ubiquitin chains (Iphofer et al. 2012). It deubiquitinates RNF123, preventing its proteasomal degradation which in turn stimulates CDKN1B ubiquitin-dependent degradation and thereby cell proliferation (Lu et al. 2009).
Where:
  USP19:K63polyUb-RNF123 = complex of K63polyUb-RNF123, USP19
  K63polyUb-RNF123: with ubiquitinylated lysine
  USP19:RNF123 = complex of USP19, RNF123
References, PMID: 19015242, 22689415

Step 19. USP48 cleaves polyubiquitin
Inputs: USP48:K63polyUb-TRAF2 + H2O
Outputs: K63polyUb + USP48:TRAF2
Compartment: nucleoplasm
Catalyst: USP48:K63polyUb-TRAF2, cysteine-type deubiquitinase activity (EC 3.4.19.12)
USP48 (confusingly referred to as USP31 in some literature) is a deubiquitinating enzyme that cleaves preferentially lysine-63-linked polyubiquitin chains. USP48 can also cleave lysine-48-linked polyubiquitin chains albeit to a lesser extent. USP48 can interact with TRAF2, and overexpression of USP48 inhibits NF-?B activation suggesting that it may remove ubiquitin from TRAF2, TRAF6 or another essential intermediate that lies downstream of TRAFs.
Where:
  USP48:K63polyUb-TRAF2 = complex of USP48, K63polyUb-TRAF2
  USP48:TRAF2 = complex of USP48, TRAF2
References, PMID: 16214042

Step 20. USP11 deubiquitinates NFKBIA
Inputs: USP11:PolyUb-NFKBIA + H2O
Outputs: USP11:NFKBIA + PolyUb
Compartment: cytosol
Catalyst: USP11:PolyUb-NFKBIA, cysteine-type deubiquitinase activity (active unit: USP11) (EC 3.4.19.12)
USP11 associates with and deubiquitinates NFKBIA (IkappaBalpha), downregulating TNFalpha-mediated NF-kappaB activation (Sun et al. 2010).
Where:
  USP11:PolyUb-NFKBIA = complex of USP11, PolyUb-NFKBIA
  PolyUb-NFKBIA: with ubiquitinylated lysine
  USP11:NFKBIA = complex of USP11, NFKBIA
References, PMID: 19874889

Step 21. USP8 deubiquitinates RNF128
Inputs: USP8:K48polyUb-RNF128:OTUB1 + H2O
Outputs: USP8:RNF128:OTUB1 + K48-polyubiquitin
Compartment: cytosol
Catalyst: USP8:K48polyUb-RNF128:OTUB1, cysteine-type deubiquitinase activity (EC 3.4.19.12)
The ubiquitin E3 ligase RNF128 (GRAIL) is regulated by auto-K48-linked ubiquitination, which leads to its proteasomal degradation. RNF128 is bound but not deubiquitinated by OTUB1. USP8 binds the RNF128:OTUB1 complex to remove the ubiquitin attached to GRAIL (Soares et al. 2004, Whiting et al. 2011).
Where:
  USP8:K48polyUb-RNF128:OTUB1 = complex of K48polyUb-RNF128:OTUB1, USP8
  K48polyUb-RNF128:OTUB1 = complex of K48polyUb-RNF128, OTUB1
  K48polyUb-RNF128: with ubiquitinylated lysine
  USP8:RNF128:OTUB1 = complex of RNF128:OTUB, USP8
  RNF128:OTUB = complex of RNF128, OTUB1
References, PMID: 14661020, 21078124

Step 22. USP8 deubiquitinates STAM2:HGS
Inputs: USP8:Ub-STAM2:HGS + H2O
Outputs: USP8:STAM2:HGS + 3 ubiquitin
Compartment: cytosol
Catalyst: USP8:Ub-STAM2:HGS, cysteine-type deubiquitinase activity (EC 3.4.19.12)
Monoubiquitination of cell surface receptors is a sorting signal that leads to receptor trafficking from endosomes to lysosomes. Ubiquitinated protein sorting is carried out by class E vacuolar protein sorting (Vps) proteins. Some of these proteins are regulated by monoubiquitination. The Hrs-STAM complex, which is essential for the initial step of the sorting pathway, binds the deubiquitinating enzymes USP8 (UBPY) and STAMBP (AMSH). These bind STAM2 at the same site and may compete for binding (Kato et al. 2000). STAM2 stability is dramatically reduced in USP8 knockdown cells suggesting that its degradation is reduced by the DUB action of USP8 (Row et al. 2006).
Where:
  USP8:Ub-STAM2:HGS = complex of HGS, Ub-STAM2, USP8
  Ub-STAM2: with ubiquitinylated lysine
  USP8:STAM2:HGS = complex of HGS, STAM2, USP8
References, PMID: 10982817, 16520378

Step 23. USP21 deubiquitinates RIPK1,DDX58
Inputs: USP21:PolyUb-RIPK1, PolyUb-DDX58 + H2O
Outputs: USP21:RIPK1,DDX58 + PolyUb
Compartment: cytosol
Catalyst: USP21:PolyUb-RIPK1, PolyUb-DDX58, cysteine-type deubiquitinase activity (active unit: USP21) (EC 3.4.19.12)
USP21 is not required for normal development (Pannu et al. 2015) but is essential in innate and adaptive immune responses (Tao et al. 2014). It negatively regulates NFkB signaling by deubiquitinating Receptor-interacting protein 1 (RIPK1) (Xu et al. 2010) and DDX58 (RIG-I), thereby down-regulating antiviral responses independently of the A20 ubiquitin-editing complex (Fan et al. 2014).
Where:
  USP21:PolyUb-RIPK1, PolyUb-DDX58 = complex of USP21, PolyUb-RIPK1, PolyUb-DDX58
  PolyUb-RIPK1, PolyUb-DDX58 = any of PolyUb-RIPK1, PolyUb-DDX58 (RIGI)
  PolyUb-RIPK1: with ubiquitinylated lysine
  USP21:RIPK1,DDX58 = complex of USP21, RIPK1, DDX58
  RIPK1, DDX58 = any of RIPK1, DDX58 (RIGI)
References, PMID: 24493797, 25197364, 19910467, 25680095

Step 24. USP49 deubiquitinates H2B
Inputs: H2O + USP49:Ub-histone H2B
Outputs: USP49:Histone H2B + Ubiquitin
Compartment: nucleoplasm
Catalyst: USP49:Ub-histone H2B, cysteine-type deubiquitinase activity (active unit: USP49) (EC 3.4.19.12)
USP49 is a histone H2B-specific deubiquitinase that forms a complex with RuvB-like1 (RVB1) and PSMC5 (SUG1) (Zhang et al. 2013).
Where:
  USP49:Ub-histone H2B = complex of USP49, Ub-histone H2B
  Ub-histone H2B = any of HIST1H2BA-D,H,J-O, Ub-HIST2H2BE, Ub-HIST2H2BF, Ub-HIST3H2BB
  HIST1H2BA-D,H,J-O = any of Ub-HIST1H2BA (H2BC1), Ub-HIST1H2BB (H2BC3), Ub-HIST1H2BC (H2BC4), Ub-HIST1H2BD (H2BC5), Ub-HIST1H2BH (H2BC9), Ub-HIST1H2BJ, Ub-HIST1H2BK, Ub-HIST1H2BL, Ub-HIST1H2BM, Ub-HIST1H2BN, Ub-HIST1H2BO
  Ub-HIST1H2BA (H2BC1): with ubiquitinylated lysine at 120
  Ub-HIST1H2BB (H2BC3): with ubiquitinylated lysine at 120
  Ub-HIST1H2BC (H2BC4): with ubiquitinylated lysine at 120
  Ub-HIST1H2BD (H2BC5): with ubiquitinylated lysine at 120
  Ub-HIST1H2BH (H2BC9): with ubiquitinylated lysine at 120
  Ub-HIST1H2BJ: with ubiquitinylated lysine at 120
  Ub-HIST1H2BK: with ubiquitinylated lysine at 120
  Ub-HIST1H2BL: with ubiquitinylated lysine at 120
  Ub-HIST1H2BM: with ubiquitinylated lysine at 120
  Ub-HIST1H2BN: with ubiquitinylated lysine at 120
  Ub-HIST1H2BO: with ubiquitinylated lysine at 120
  Ub-HIST2H2BE: with ubiquitinylated lysine at 120
  Ub-HIST2H2BF: with ubiquitinylated lysine at 120
  Ub-HIST3H2BB: with ubiquitinylated lysine at 120
  USP49:Histone H2B = complex of Histone H2B, USP49
  Histone H2B = any of Histone HIST1H2B, HIST2H2BE, HIST2H2BF, HIST3H2BB
  Histone HIST1H2B = any of HIST1H2BA (H2BC1), HIST1H2BB (H2BC3), HIST1H2BC (H2BC4), HIST1H2BD (H2BC5), HIST1H2BH (H2BC9), HIST1H2BJ, HIST1H2BK, HIST1H2BL, HIST1H2BM, HIST1H2BN, HIST1H2BO
  Ubiquitin = any of RPS27A(1-76), UBA52(1-76), UBB(1-76), UBB(77-152), UBB(153-228), UBC(1-76), UBC(77-152), UBC(153-228), UBC(229-304), UBC(305-380), UBC(381-456), UBC(457-532), UBC(533-608), UBC(609-684)
References, PMID: 23824326

Step 25. USP10 deubiquitinates SNX3, CFTR
Inputs: USP10:PolyUb-SNX3,PolyUb-CTFR [endosome membrane] + H2O [cytosol]
Outputs: USP10:SNX3,CTFR [endosome membrane] + PolyUb [cytosol]
Catalyst: USP10:PolyUb-SNX3,PolyUb-CTFR [endosome membrane], cysteine-type deubiquitinase activity (active unit: USP10) (EC 3.4.19.12)
USP10 deubiquitinates and stabilizes endogenous SNX3 and consequently promotes cell surface expression of ENaC (Boulkroun et al. 2008). USP10 deubiquitinates CFTR in early endosomes thereby enhancing its endocytic recycling (Bomberger et al. 2009).
Where:
  USP10:PolyUb-SNX3,PolyUb-CTFR = complex of PolyUb-SNX3,PolyUb-CTFR, USP10
  PolyUb-SNX3,PolyUb-CTFR = any of PolyUb-SNX3, PolyUb-CFTR
  PolyUb-SNX3: with ubiquitinylated lysine
  PolyUb-CFTR: with ubiquitinylated lysine
  USP10:SNX3,CTFR = complex of USP10, SNX3,CTFR
  SNX3,CTFR = any of SNX3, CFTR
References, PMID: 18632802, 19398555

Step 26. USP24 deubiquitinates DDB2
Inputs: USP24:PolyUb-DDB2 + H2O
Outputs: USP24:DDB2 + PolyUb
Compartment: nucleoplasm
Catalyst: USP24:PolyUb-DDB2, cysteine-type deubiquitinase activity (active unit: USP24) (EC 3.4.19.12)
USP24 deubiquitinates DDB2, which is involved in the nucleotide excision repair pathway, preventing its proteasomal degradation (Zhang et al. 2012).
Where:
  USP24:PolyUb-DDB2 = complex of PolyUb-DDB2, USP24
  PolyUb-DDB2: with ubiquitinylated lysine
  USP24:DDB2 = complex of USP24, DDB2
References, PMID: 23159851

Step 27. USP3,SAGA deubiquitinate Histone H2A,H2B
Inputs: USP3,SAGA:Ub-histone H2A, Ub-histone H2B + H2O
Outputs: Ubiquitin + USP3,SAGA:Histone H2A,Histone H2B
Compartment: nucleoplasm
Catalyst: USP3,SAGA:Ub-histone H2A, Ub-histone H2B, cysteine-type deubiquitinase activity (active unit: USP3, SAGA complex) (EC 3.4.19.12)
USP3 dynamically associates with chromatin and deubiquitinates H2A and H2B in vivo. The ZnF-UBP domain of USP3 mediates the H2A-USP3 interaction (Nicassio et al. 2007). USP22, a component of the hSAGA transcriptional coactivator complex, is able to deubiquitinate Histone H2A and H2B (Zhang et al. 2008, Zhao et al. 2008).
Where:
  USP3,SAGA:Ub-histone H2A, Ub-histone H2B = complex of Ub-histone H2A, Ub-histone H2B, USP3, SAGA complex
  Ub-histone H2A, Ub-histone H2B = any of Ub-histone H2A, Ub-histone H2B
  Ub-histone H2A = any of Ub-HIST3H2A, Ub-histone HIST2H2A, Ub-histone HIST1 H2A
  Ub-HIST3H2A: with ubiquitinylated lysine at 120
  Ub-histone HIST2H2A = any of Ub-HIST2H2AA3, Ub-HIST2H2AB, Ub-HIST2H2AC
  Ub-HIST2H2AA3: with ubiquitinylated lysine at 120
  Ub-HIST2H2AB: with ubiquitinylated lysine at 120
  Ub-HIST2H2AC: with ubiquitinylated lysine at 120
  Ub-histone HIST1 H2A = any of Ub-HIST1H2AA (H2AC1), Ub-HIST1H2AB (H2AC4), Ub-HIST1H2AC (H2AC6), Ub-HIST1H2AD (H2AC7), Ub-HIST1H2AG, Ub-HIST1H2AH, Ub-HIST1H2AJ
  Ub-HIST1H2AA (H2AC1): with ubiquitinylated lysine at 120
  Ub-HIST1H2AB (H2AC4): with ubiquitinylated lysine at 120
  Ub-HIST1H2AC (H2AC6): with ubiquitinylated lysine at 120
  Ub-HIST1H2AD (H2AC7): with ubiquitinylated lysine at 120
  Ub-HIST1H2AG: with ubiquitinylated lysine at 120
  Ub-HIST1H2AH: with ubiquitinylated lysine at 120
  Ub-HIST1H2AJ: with ubiquitinylated lysine at 120
  USP3, SAGA complex = any of USP3, SAGA
  SAGA = complex of USP22, TADA3, TRRAP, KAT2A, TADA2B, TAF9B, ATXN7, TAF10
  USP3,SAGA:Histone H2A,Histone H2B = complex of Histone H2A,Histone H2B, USP3, SAGA complex
  Histone H2A,Histone H2B = any of Histone H2A, Histone H2B
  Histone H2A = any of Histone HIST1H2A, Histone HIST2H2A, HIST3H2A
  Histone HIST1H2A = any of HIST1H2AA (H2AC1), HIST1H2AB (H2AC4), HIST1H2AC (H2AC6), HIST1H2AD (H2AC7), HIST1H2AG, HIST1H2AH, HIST1H2AJ
  Histone HIST2H2A = any of HIST2H2AA3, HIST2H2AB, HIST2H2AC
References, PMID: 18469533, 17980597, 18206972

Step 28. USP28 deubiquitinates CLSPN and MYC
Inputs: USP28:PolyUb-CLSPN, PolyUb-MYC + H2O
Outputs: PolyUb + USP28:CLSPN,MYC
Compartment: nucleoplasm
Catalyst: USP28:PolyUb-CLSPN, PolyUb-MYC, cysteine-type deubiquitinase activity (active unit: USP28) (EC 3.4.19.12)
USP28 is Involved in DNA damage induced apoptosis by specifically stabilizing and deubiquitinating proteins of the DNA damage pathway including CLSPN (Zhang et al. 2006). It also binds to the nucleoplasmic alpha isoform of Fbw7, counteracting FBW7 ubiquitin ligase activity by deubiquitinating MYC in the nucleoplasm, which reduces MYC proteasomal degradation (Popov et al. 2007).
Where:
  USP28:PolyUb-CLSPN, PolyUb-MYC = complex of PolyUb-CLSPN, PolyUb-MYC, USP28
  PolyUb-CLSPN, PolyUb-MYC = any of PolyUb-CLSPN, PolyUb-MYC
  PolyUb-CLSPN: with ubiquitinylated lysine
  PolyUb-MYC: with ubiquitinylated lysine
  USP28:CLSPN,MYC = complex of CLSPN, MYC, USP28
  CLSPN, MYC = any of CLSPN, MYC
References, PMID: 16901786, 17873522

Step 29. USP10,USP24,USP42 deubiquitinate TP53
Inputs: H2O + USP10,USP24,USP42:PolyUb-TP53
Outputs: USP10,USP24,USP42:TP53 + PolyUb
Compartment: nucleoplasm
Catalyst: USP10,USP24,USP42:PolyUb-TP53, cysteine-type deubiquitinase activity (active unit: USP10,USP24,USP42) (EC 3.4.19.12)
USP10 specifically deubiquitinate p53 and not MDM2 (Yuan et al. 2010). USP24 and USP42 also can deubiquitinate p53, regulating the DNA damage response following UV-damage (Hock et al. 2011, Zhang et al. 2015).
Where:
  USP10,USP24,USP42:PolyUb-TP53 = complex of USP10,USP24,USP42, PolyUb-TP53
  USP10,USP24,USP42 = any of USP10, USP24, USP42
  USP10,USP24,USP42:TP53 = complex of USP10,USP24,USP42, TP53
References, PMID: 20096447, 25578727, 22085928

Step 30. ADRM1:26S proteaseome binds USP14
Inputs: USP14 + ADRM1:26S proteasome
Outputs: ADRM1:26S proteasome:USP14
Compartment: cytosol
ADRM1 (Rpn13) interacts with the 26S proteasome base unit PRDM1 (Rpn2) via its amino-terminus and is found in the majority of 26S proteasomes. ADRM1 can bind K48-linked di-Ubiquitin (Schreiner et al. 2008, Husnjak et al. 2008) and several de-ubiquitinating enzymes (DUBs) including PSDM14 (Rpn11, POH1), part of the 26S proteasome, and USP14 (Borodovsky et al. 2001, Reyes-Turcu et al. 2009). These proteasome-associated DUBs disassemble poly-Ub chains and recycle ubiquitin during proteasomal degradation. They may also act to prevent the degradation of mis-tagged proteins.
Where:
  ADRM1:26S proteasome = complex of ADRM1, 26S proteasome
  26S proteasome = complex of 20S CP, 19S regulatory particle
  20S CP = complex of 2 20S CP inner ring, 2 20S CP outer ring
  20S CP inner ring = complex of PSMB3, PSMB7, PSMB5, PSMB6, PSMB4, PSMB2, PSMB1
  20S CP outer ring = complex of PSMA6, PSMA3, PSMA7, PSMA1, PSMA5, PSMA2, PSMA4
  19S regulatory particle = complex of 19S RP lid, 19S RP base
  19S RP lid = complex of PSMD8, LP2
  LP2 = complex of 19S RP Lid Module 1, 19S RP LP3
  19S RP Lid Module 1 = complex of PSMD11, RPN8:RPN5:RPN9:RPN11
  RPN8:RPN5:RPN9:RPN11 = complex of PSMD14, PSMD7, PSMD12, PSMD13
  19S RP LP3 = complex of PSMD6, PSMD3, SEM1
  19S RP base = complex of ADRM1, PSMD1, RPT5:RPT4, PSMC2:PSMC1:PSMD2, RPT3:RPT6
  RPT5:RPT4 = complex of PSMC6, PSMC3
  PSMC2:PSMC1:PSMD2 = complex of RPT1:RPT2, PSMD2
  RPT1:RPT2 = complex of PSMC1, PSMC2
  RPT3:RPT6 = complex of PSMC5, PSMC4
  ADRM1:26S proteasome:USP14 = complex of USP14, ADRM1:26S proteasome
References, PMID: 19489724, 11566882, 18497817, 18497827
Follows, from another pathway: ADRM1 binds 26S proteasome (in UCH proteinases)

Step 31. USP21 deubiquitinates GATA3,IL33
Inputs: USP21:PolyUb-GATA3,PolyUb-IL33 + H2O
Outputs: PolyUb + USP21:GATA3,IL33
Compartment: nucleoplasm
Catalyst: USP21:PolyUb-GATA3,PolyUb-IL33, cysteine-type deubiquitinase activity (active unit: USP21) (EC 3.4.19.12)
Though not required for normal development (Pannu et al. 2015), USP21 is essential in innate and adaptive immune responses (Tao et al. 2014). It deubiquitinates the Th2 specific transcription factor GATA3. This positive regulation is important for the function of regulatory T cells (Zhang et al. 2013). USP21 also deubiquitinates IL-33, which is both a cytokine and a chromatin-associated nuclear protein known as Nuclear factor from high endothelial venule (NF-HEV), which is associated with many inflammatory diseases (Garlanda et al. 2013). IL-33 can bind to the RELA (NFkB p65) promoter region, inducing endothelial cell activation (Choi et al. 2012). Depletion of USP21 reduces IL-33 protein levels and IL-33-mediated RELA promoter activity (Tao et al. 2014).
Where:
  USP21:PolyUb-GATA3,PolyUb-IL33 = complex of USP21, PolyUb-GATA3,PolyUb-IL33
  PolyUb-GATA3,PolyUb-IL33 = any of PolyUb-GATA3, PolyUb-IL33
  PolyUb-GATA3: with ubiquitinylated lysine
  PolyUb-IL33: with ubiquitinylated lysine
  USP21:GATA3,IL33 = complex of USP21, GATA3,IL33
  GATA3,IL33 = any of GATA3, IL33
References, PMID: 23395819, 22708120, 24332029, 25197364, 25680095

Step 32. USP16,USP21 deubiquitinate Histone H2A
Inputs: USP16,USP21:Ub-histone H2A + H2O
Outputs: Ubiquitin + USP16,USP22:Histone H2A
Compartment: nucleoplasm
Catalyst: USP16,USP21:Ub-histone H2A, cysteine-type deubiquitinase activity (active unit: USP16,USP21) (EC 3.4.19.12)
USP16 and USP21 can associate with and deubiquitinate H2A (Joo et al. 2007, Zhang et al. 2014, Nakagawa et al. 2008).
Where:
  USP16,USP21:Ub-histone H2A = complex of Ub-histone H2A, USP16,USP21
  USP16,USP21 = any of USP16, USP21
  USP16,USP22:Histone H2A = complex of USP16,USP21, Histone H2A
References, PMID: 17914355, 25305019, 18172164

Step 33. USP37:RUVLB1:PSMC5 deubiquitinates CCNA1,CCNA2
Inputs: USP37:RUVLB1:PSMC5:PolyUb-CCNA1,PolyUb-CCNA2 + H2O
Outputs: PolyUb + USP37:RUVLB1:PSMC5:CCNA1,CCNA2
Compartment: nucleoplasm
Catalyst: USP37:RUVLB1:PSMC5:PolyUb-CCNA1,PolyUb-CCNA2, cysteine-type deubiquitinase activity (active unit: USP37) (EC 3.4.19.12)
USP37 deubiquitinates Lys-11-linked polyubiquitin chains from cyclin-A (CCNA1 and CCNA2), which opposes the Lys-11-linked polyubiquitination mediated by the anaphase-promoting complex (APC/C) during G1/S transition, thereby promoting S phase entry. Phosphorylation by CDK2 at Ser-628 during G1/S phase maximizes USP37 deubiquitinase activity (Huang et al. 2011).
Where:
  USP37:RUVLB1:PSMC5:PolyUb-CCNA1,PolyUb-CCNA2 = complex of PolyUb-CCNA, USP37:RUVLB1:PSMC5
  PolyUb-CCNA = any of PolyUb-CCNA1, PolyUb-CCNA2
  PolyUb-CCNA1: with ubiquitinylated lysine
  PolyUb-CCNA2: with ubiquitinylated lysine
  USP37:RUVLB1:PSMC5 = complex of USP37, PSMC5, RUVBL1
  USP37:RUVLB1:PSMC5:CCNA1,CCNA2 = complex of USP37:RUVLB1:PSMC5, CCNA1,CCNA2
  CCNA1,CCNA2 = any of CCNA1, CCNA2
References, PMID: 21596315

Step 34. USP13 binds UFD1L:SKP2
Inputs: UFD1L:SKP2 + USP13
Outputs: USP13:UFD1L:SKP2
Compartment: nucleoplasm
In the nucleus USP13 binds UFD1 which acts as a scaffold connecting USP13 to SKP2. USP13 mediates the deubiquitination of SKP2, thereby regulating endoplasmic reticulum-associated degradation (ERAD) by counteracting APC/C(Cdh1)-mediated SKP2 ubiquitination (Chen et al. 2011).
Where:
  UFD1L:SKP2 = complex of SKP2, UFD1
  USP13:UFD1L:SKP2 = complex of UFD1L:SKP2, USP13
References, PMID: 21571647

Step 35. USP17 deubiquitinates RCE1, CDC25A, DDX58, IFIH1
Inputs: USP17:PolyUb-RCE1, PolyUb-CDC25A, PolyUb-DDX58, PolyUb-IFIH1 + H2O
Outputs: PolyUb + USP17L1,USP17L2:RCE1, CDC25A, DDX58, IFIH1
Compartment: cytosol
Catalyst: USP17:PolyUb-RCE1, PolyUb-CDC25A, PolyUb-DDX58, PolyUb-IFIH1, cysteine-type deubiquitinase activity (active unit: USP17) (EC 3.4.19.12)
USP17 regulates cell proliferation by deubiquitinating and inhibiting RCE1, which influences the localization and activation of the small GTPases NRAS and HRAS (Burrows et al. 2009). In addition, USP17 mediates deubiquitination of CDC25A, which prevents CDC25A degradation by the proteasome during the G1/S and G2/M phases, promoting cell-cycle progression (Pereq et al. 2010). USP17 cleaves Lys-48 and Lys-63-linked polyubiquitin chains from the cytoplasmic innate immune receptors DDX58 (RIG-I) and IFIH1 (MDA5), which increases activation of the IFN-beta promoter, part of the cellular response to viral infection (Chen et al. 2010). USP17 expression is upregulated by interleukin-4 and interleukin-6 (Burrows et al. 2004).
Where:
  USP17:PolyUb-RCE1, PolyUb-CDC25A, PolyUb-DDX58, PolyUb-IFIH1 = complex of USP17, PolyUb-RCE1, PolyUb-CDC25A, PolyUb-DDX58, PolyUb-IFIH1
  USP17 = any of USP17L2, USP17L3, USP17L1, USP17L24, USP17L4, USP17L8, USP17L5, USP17L15, USP17L22, USP17L10, USP17L11, USP17L12, USP17L13, USP17L17, USP17L18, USP17L19, USP17L20, USP17L21
  PolyUb-RCE1, PolyUb-CDC25A, PolyUb-DDX58, PolyUb-IFIH1 = any of PolyUb-RCE1, PolyUb-CDC25A, PolyUb-DDX58 (RIGI), PolyUb-IFIH1
  PolyUb-RCE1: with ubiquitinylated lysine
  PolyUb-CDC25A: with ubiquitinylated lysine
  PolyUb-IFIH1: with ubiquitinylated lysine
  USP17L1,USP17L2:RCE1, CDC25A, DDX58, IFIH1 = complex of RCE1, CDC25A, DDX58, IFIH1, USP17
  RCE1, CDC25A, DDX58, IFIH1 = any of RCE1, Cdc25A, DDX58 (RIGI), IFIH1
References, PMID: 20228808, 20368735, 14699124, 19188362

Step 36. USP17 deubiquitinates SUDS3
Inputs: USP17:K63polyUb-SUDS3 + H2O
Outputs: K63polyUb + USP17:SUDS3
Compartment: nucleoplasm
Catalyst: USP17:K63polyUb-SUDS3, cysteine-type deubiquitinase activity (EC 3.4.19.12)
USP17 removes Lys-63-linked ubiquitin chains from SDS3, a key component of the histone deacetylase (HDAC)-dependent Sin3A co-repressor complex, serving to maintain its HDAC activity (Ramakrishna et al. 2011).
Where:
  USP17:K63polyUb-SUDS3 = complex of K63polyUb-SUDS3, USP17
  K63polyUb-SUDS3: with ubiquitinylated lysine
  USP17:SUDS3 = complex of SUDS3, USP17
References, PMID: 21239494

Step 37. USP33 deubiquitinates CCP110,ARRB
Inputs: USP33:PolyUb-CCP110,PolyUb-ARRB1,PolyUb-ARRB2 + H2O
Outputs: PolyUb + USP33:CCP110,ARRB1,ARRB2
Compartment: cytosol
Catalyst: USP33:PolyUb-CCP110,PolyUb-ARRB1,PolyUb-ARRB2, cysteine-type deubiquitinase activity (active unit: USP33) (EC 3.4.19.12)
USP33 regulates centrosome duplication by mediating deubiquitination and stabilization of CCP110 in S and G2/M phase (Li et al. 2013) and regulates G-protein coupled receptor (GPCR) signaling by deubiquitinating beta-arrestins (ARRB1 and ARRB2) (Shenoy et al. 2009).
Where:
  USP33:PolyUb-CCP110,PolyUb-ARRB1,PolyUb-ARRB2 = complex of PolyUb-CCP110, PolyUb-ARRB2,(PolyUb-ARRB1), USP33
  PolyUb-CCP110, PolyUb-ARRB2,(PolyUb-ARRB1) = any of PolyUb-ARRB2, PolyUb-CCP110, PolyUb-ARRB1
  PolyUb-ARRB2: with ubiquitinylated lysine
  PolyUb-CCP110: with ubiquitinylated lysine
  PolyUb-ARRB1: with ubiquitinylated lysine
  USP33:CCP110,ARRB1,ARRB2 = complex of CCP110,ARRB2,(ARRB1), USP33
  CCP110,ARRB2,(ARRB1) = any of ARRB2, CCP110, ARRB1
References, PMID: 23486064, 19363159

Step 38. USP44 deubiquitinates CDC20
Inputs: H2O + USP44:PolyUb-CDC20
Outputs: PolyUb + USP44:CDC20
Compartment: nucleoplasm
Catalyst: USP44:PolyUb-CDC20, cysteine-type deubiquitinase activity (active unit: USP44) (EC 3.4.19.12)
USP44 specifically mediates the deubiquitination of CDC20, which promotes the association of MAD2L1 and CDC20, which in turn increases the stabilty of the MAD2L1-CDC20-APC/C ternary complex (Mitotic Checkpoint Complex), thereby preventing premature activation of the Anaphase Promoting Complex/Cyclosome (APC/C) (Stegmeier et al. 2007).
Where:
  USP44:PolyUb-CDC20 = complex of USP44, PolyUb-CDC20
  PolyUb-CDC20: with ubiquitinylated lysine
  USP44:CDC20 = complex of USP44, CDC20
References, PMID: 17443180

Step 39. USP47 deubiquitinates POLB
Inputs: USP47:PolyUb-POLB + H2O
Outputs: PolyUb + USP47:POLB
Compartment: nucleoplasm
Catalyst: USP47:PolyUb-POLB, cysteine-type deubiquitinase activity (active unit: USP47) (EC 3.4.19.12)
USP47 specifically deubiquitinates monoubiquitinated DNA polymerase beta (POLB), increasing its stability and thereby playing a role in base-excision repair (Parsons et al. 2011).
Where:
  USP47:PolyUb-POLB = complex of USP47, PolyUb-POLB
  PolyUb-POLB: with ubiquitinylated lysine
  USP47:POLB = complex of USP47, POLB
References, PMID: 21362556

Step 40. USP13 binds SIAH2
Inputs: USP13 + SIAH2
Outputs: SIAH2:USP13
Compartment: cytosol
USP13 mediates stabilization of the E3-ligase SIAH2 independently of deubiquitinase activity by binding and impairing SIAH2 autoubiquitination (Scortegagna et al. 2011).
Where:
  SIAH2:USP13 = complex of USP13, SIAH2
References, PMID: 21659512

Members (191): ADRB2, ADRM1, AR, ARRB1, ARRB2, ATXN7, AXIN1, AXIN2, BECN1, BIRC2, BIRC3, CCNA1, CCNA2, CCP110, CDC20, CDC25A, CFTR, CLSPN, CYLD, DDB2, FKBP8, FOXO4, GATA3, H2AC1, H2AC11, H2AC12, H2AC14, H2AC18, H2AC20, H2AC21, H2AC25, H2AC4, H2AC6, H2AC7, H2BC1, H2BC11, H2BC12, H2BC13, H2BC14, H2BC15, H2BC17, H2BC18, H2BC21, H2BC26, H2BC3, H2BC4, H2BC5, H2BC9, HGS, HIF1A, IDE, IFIH1, IKBKG, IL33, KAT2A, KEAP1, MAP3K7, MAT2B, MDM2, MDM4, MUL1, MYC, NFKBIA, OTUB1, POLB, PSMA1, PSMA2, PSMA3, PSMA4, PSMA5, PSMA6, PSMA7, PSMB1, PSMB2, PSMB3, PSMB4, PSMB5, PSMB6, PSMB7, PSMC1, PSMC2, PSMC3, PSMC4, PSMC5, PSMC6, PSMD1, PSMD11, PSMD12, PSMD13, PSMD14, PSMD2, PSMD3, PSMD6, PSMD7, PSMD8, PTEN, PTRH2, RCE1, RHOT1, RIGI, RIPK1, RNF123, RNF128, RNF146, RPS27A, RUVBL1, SEM1, SIAH2, SKP2, SMAD1, SMAD2, SMAD3, SMAD4, SMAD7, SMURF2, SNX3, STAM2, SUDS3, TAB1, TADA2B, TADA3, TAF10, TAF9B, TGFBR1, TNKS, TNKS2, TOMM20, TOMM70, TP53, TRAF2, TRAF6, TRRAP, UBA52, UBB, UBC, UFD1, USP10, USP11, USP12, USP13, USP14, USP15, USP16, USP17L1, USP17L10, USP17L11, USP17L12, USP17L13, USP17L15, USP17L17, USP17L18, USP17L19, USP17L2, USP17L20, USP17L21, USP17L22, USP17L24, USP17L3, USP17L4, USP17L5, USP17L8, USP18, USP19, USP2, USP20, USP21, USP22, USP24, USP25, USP26, USP28, USP3, USP30, USP33, USP34, USP37, USP4, USP42, USP44, USP47, USP48, USP49, USP5, USP7, USP8, USP9X, VDAC1, VDAC2, VDAC3, WDR20, WDR48